L-lysine biosynthesis I

Source: MetaCyc pathway diagram

Identifier: DAPLYSINESYN-PWY

Processes:
1. asp + ATP => ADP + L-aspartyl-4-phosphate
   catalysed by: aspartate kinase II (aspartate kinase II β subunit, aspartate kinase II α subunit) (needs or is activated by K+, ammonium) (inhibited by lys); YclM (needs or is activated by thr) (inhibited by lys); ThrA (needs or is activated by L-homoserine) (inhibited by thr, lys); aspartokinase (aspartokinase α subunit, aspartokinase β subunit); AT3G02020; MetL; LysC; aspartate kinase (needs or is activated by Mg2+) (inhibited by thr); LysC (inhibited by lys, leu, S-(2-aminoethyl)-L-cysteine)
2. NADPH + H+ + L-aspartyl-4-phosphate <=> phosphate + L-aspartate-semialdehyde + NADP+
   catalysed by: Asd; Asd (inhibited by iodoacetate, 5,5'-dithio-bis-2-nitrobenzoate, L-cystine, L-2-amino-4-oxo-5-chloropentanoate, N-ethylmaleimide, borate, tris, ammonium, K+, glutathione, p-hydroxymercuribenzoate, Na+); Asd (inhibited by formaldehyde); aspartate semialdehyde dehydrogenase
3. pyruvate + L-aspartate-semialdehyde => H+ + H2O + (2S,4S)-4-hydroxy-2,3,4,5-tetrahydrodipicolinate
   catalysed by: DapA; 4-hydroxy-tetrahydrodipicolinate synthase [plastid] (inhibited by lys [plastid]); DapA (inhibited by succinate semialdehyde, 3-bromopyruvate, hydroxypyruvate, S-(2-aminoethyl)-L-cysteine, lys, 2-oxopimelate, dipicolinate)
4. (2S,4S)-4-hydroxy-2,3,4,5-tetrahydrodipicolinate + H+ + NAD(P)H => NAD(P)+ + (S)-2,3,4,5-tetrahydrodipicolinate + H2O
   catalysed by: DapB (needs or is activated by FMN) (inhibited by Cu2+, o-phenanthroline, Cd2+, Fe3+, dipicolinate); 4-hydroxy-tetrahydrodipicolinate reductase (inhibited by NADP+, dipicolinate); DapB
5. succinyl-CoA + H2O + (S)-2,3,4,5-tetrahydrodipicolinate => coenzyme A + N-succinyl-2-amino-6-ketopimelate
   catalysed by: DapD (inhibited by Zn2+, Co2+, Cu2+)
6. N-succinyl-2-amino-6-ketopimelate + glu <=> 2-oxoglutarate + N-succinyl-L,L-2,6-diaminopimelate
   catalysed by: DapC; SerC; ArgD (needs or is activated by PLP) (inhibited by hydroxylamine, 2-oxoglutarate)
7. H2O + N-succinyl-L,L-2,6-diaminopimelate => L,L-diaminopimelate + succinate
   catalysed by: DapE (needs or is activated by Co2+, Zn2+) (inhibited by L,L-diaminopimelate, meso-diaminopimelate); DapE
8. L,L-diaminopimelate <=> meso-diaminopimelate
   catalysed by: diaminopimelate epimerase; DapF (inhibited by (2R,3R,6S)-3-fluoro-2,6-diaminopimelate, 4-methylene diaminopimelate, (2R,3S,6S)-2,6-diamino-3-hydroxy-diaminopimelate, N-amino DAP, 2-(4-amino-4-carboxybutyl)aziridine-2-carboxylate, N-hydroxy DAP, (2S,3R,6S)-3-fluoro-2,6-diaminopimelate, (2R,3S,6S)-3-fluoro-2,6-diaminopimelate, (2S,3S,6S)-3-fluoro-2,6-diaminopimelate, (2S,3R,6S)-2,6-diamino-3-hydroxydiaminopimelate, 3-chlorodiaminopimelate, a lanthionine isomer); diaminopimelate epimerase (needs or is activated by 2,3-dimercaptopropan-1-ol); DapF
9. meso-diaminopimelate + H+ => CO2 + lys
   catalysed by: diaminopimelate decarboxylase; LysA (needs or is activated by PLP) (inhibited by lys); LysA (needs or is activated by 2,3-dimercaptopropan-1-ol, PLP) (inhibited by penicillamine, 1,2-diaminopropanoate, lys, alpha-aminopimelate, glu, L-cystine)
